ONECUT1: pathway-derived functional interactions
Reactome functional interaction network. Organism: Homo sapiens.

- ONECUT1 acts on and is inhibited (-) by [activation, inhibition] HES1.
- ONECUT1 is acted on by [expression control] CTBP2.
- ONECUT1 is functionally linked, without direction, to [same complex, shared input] FOXM1.
- ONECUT1 is functionally linked, without direction, to [same reaction] FGF10.